# sstT

Organism: Escherichia coli K-12 MG1655
Source: RegulonDB 14.5
Location: 3239944-3241188, forward strand
Promoter sequences: the transcription start is the capital letter

Genes in order:
1. sstT (b3089): serine/threonine:Na+ symporter

Transcription units:
- sstT, from promoter sstTp, start -81 from sstT, sequence ctctttaaaatccagcatttttcgcttcccgaagctgtaactttccttatactcgaccttGcaaacactttgttacatcct; repressed by GcvB. Weak evidence.
